Menaquinone biosynthesis in Aeromonas salmonicida (strain A449)

Class: Quinol/quinone metabolism

Member: 2-succinyl-5-enolpyruvyl-6-hydroxy-3-cyclohexene-1-carboxylate synthase, gene menD (ASA_3737), UniProt A4SS26, EC 2.2.1.9
  isochorismate + 2-oxoglutarate + H(+) = 5-enolpyruvoyl-6-hydroxy-2-succinyl-cyclohex-3-ene-1-carboxylate + CO2 [RHEA:25593]
  Cofactors: Mg(2+), Mn(2+), thiamine diphosphate
  Function: Catalyzes the thiamine diphosphate-dependent decarboxylation of 2-oxoglutarate and the subsequent addition of the resulting succinic semialdehyde-thiamine pyrophosphate anion to isochorismate to yield 2-succinyl-5-enolpyruvyl-6-hydroxy-3-cyclohexene-1-carboxylate (SEPHCHC).
  Evidence for the pathway: by sequence model
